Pathway figure: Pasteurized Akkermansia muciniphila Ameliorate the LPS-Induced Intestinal Barrier Dysfunction via Modulating AMPK and NFKB through TLR2 in Caco-2 Cells
Paper: Pasteurized Akkermansia muciniphila Ameliorate the LPS-Induced Intestinal Barrier Dysfunction via Modulating AMPK and NF-κB through TLR2 in Caco-2 Cells. Mengxuan Shi, et al. Nutrients. 2022 Feb;14(4):764. PMC8879293, F7
Possible Homo sapiens genes, matched automatically to the figure's text: IRF6, NFKB1, TNF, IL1B, IL6, CXCL8, TGFB1, TGFB2, TGFB3, IL10, TJP1, CLDN2, CDX2

Caption: Pretreatment with live and pasteurized A. muciniphila can attenuate intestinal barrier dysfunction in LPS-induced Caco-2 cells by restoring the inflammatory response and by facilitating the assembly of tight junctions. The protective effects of A. muciniphila on barrier function were proved to ameliorate inflammation disorders by inhibition of the NF-κB pathway and to increase tight junctions via CDX2 mediation by activation of the AMPK pathway, both dependent on TLR2. TLR2, Toll-like receptor 2. LPS, lipopolysaccharide. ZO, zonula occludens. CDX2, Caudal type homeobox 2. AMPK, AMP-activated protein kinase. NF-κB, Nuclear Factor-Kappa B.
